Organism: Homo sapiens
Source: miRTarBase
Content: experimentally tested microRNA to target interactions; genes are those of the organism named

Repressed targets with strong evidence (3):
- ITGA11 (integrin subunit alpha 11): Luciferase reporter assay, Western blotting, Microarray, Immunoprecipitaion (IP), qRT-PCR; PMID 33174014
- KIF4A (kinesin family member 4A): Luciferase reporter assay, Western blotting, ChIP-seq (site GAUACCCUUC); PMID 32401659
- KPNA4 (karyopherin subunit alpha 4): Luciferase reporter assay, Western blotting, qRT-PCR (site UUUGUAGCUGCCUA--CUCCAGAU); PMID 34930332

Weak evidence from HITS-CLIP, PMID 19536157 (6):
KBTBD13 LCE1A SLF1 TMEM151A TMPRSS4 GYS1

Weak evidence from HITS-CLIP, PMID 23313552 (2):
- NASP (nuclear autoantigenic sperm protein)
- PPP1R11 (protein phosphatase 1 regulatory inhibitor subunit 11)

Weak evidence from HITS-CLIP, PMID 23824327 (19):
MYRF, CNOT6, FSD2, CD226, SMPD1, KLHL23, ZFP62, RBMS3, NCBP3, TRIM65, NDST1, MT1A, MYO18A, PIGS, CORO2A, ZNF326, TBL2, CCDC158, RBM23

Weak evidence from HITS-CLIP, PMID 28735896 (2):
ANXA6 DPY19L3

Weak evidence from PAR-CLIP, PMID 20371350 (6):
- CLDND1 (claudin domain containing 1)
- KLHL15 (kelch like family member 15)
- KPNA6 (karyopherin subunit alpha 6)
- TRIB3 (tribbles pseudokinase 3)
- VAMP3 (vesicle associated membrane protein 3)
- WTAP (WT1 associated protein)

Weak evidence from PAR-CLIP, PMID 21572407 (4):
- B3GNT2 (UDP-GlcNAc:betaGal beta-1,3-N-acetylglucosaminyltransferase 2)
- RAB34 (RAB34, member RAS oncogene family)
- RSL1D1 (ribosomal L1 domain containing 1)
- ZC3H4 (zinc finger CCCH-type containing 4)

Weak evidence from PAR-CLIP, PMID 22012620 (6):
LRIG3, CCDC140, PATZ1, RBM47, IL6ST, AGTR2

Weak evidence from PAR-CLIP, PMID 22100165 (8):
LUZP1 ADAMTS5 CD274 EHD3 AIRIM OCA2 DCAF4 PLCG1

Weak evidence from PAR-CLIP, PMID 22291592 (1):
- METTL8 (methyltransferase 8, tRNA N3-cytidine)

Weak evidence from PAR-CLIP, PMID 23446348 (5):
YOD1, RTL8A, ZNF354B, ZNF850, PRRX1

Weak evidence from PAR-CLIP, PMID 23592263 (10):
CCND1, GNAS, HRK, NUP133, PLD5, SMIM12, TMTC3, UBBP4, ZFP36, ZNFX1

Weak evidence from PAR-CLIP, PMID 24398324 (1):
- STARD13 (StAR related lipid transfer domain containing 13)

Weak evidence from PAR-CLIP, PMID 26701625 (8):
NFIX, YY1, TMEM86B, NACC2, BSG, PPP1R13L, NCLN, ZSWIM4

Weak evidence from PAR-CLIP, PMID 27292025 (5):
- CANX (calnexin)
- CLCN3 (Cl-/H+ antiporter 3)
- ELK4 (ETS transcription factor ELK4)
- GXYLT2 (glucoside xylosyltransferase 2)
- LRRC32 (leucine rich repeat containing 32)

microRNA: hsa-miR-516b-5p
